beta-conglycinin protein, Glycine max
Homo sapiens, Comparative Toxicogenomics Database, MeSH C013894

Interactions in context:
- beta-conglycinin protein, Glycine max binds to and results in decreased activity of FASN protein (PMID 20148945)
